RPL36: innate immunity interactions
Curated in InnateDB. Organism: Homo sapiens.

- APP physically associates with RPL36 (physical association). protein array, PMID 21832049
- RNF2 (RING1B) physically associates with RPL36 (physical association). anti bait coimmunoprecipitation, epithelial cell, prostate gland, PMID 24457600